Complex: mRNA cleavage and polyadenylation specificity factor complex
Organism: Saccharomyces cerevisiae S288C
Source: CYC2008 curated catalogue

Subunits:
CFT1
CFT2
FIP1
GLC7
MPE1
PAP1
PFS2
PTA1
PTI1
REF2
SSU72
SWD2
SYC1
YSH1
YTH1

Method: Affinity Capture-MS
References: PMID 12819204